Pathway figure: Coordination of DNA Single Strand Break Repair
Paper: Coordination of DNA Single Strand Break Repair. Rachel Abbotts, et al. Free Radic Biol Med. ;107:228-244. PMC5443707, Figure 1
Candidate Homo sapiens genes, from OCR of the figure and alias matching: OGG1, PARP1, POLB, XRCC1, PCNA, FEN1, LIG1

Caption: Overview of BER.1. BER is initiated by substrate-specific recognition and excision of a damaged base by a DNA glycosylase (e.g. OGG1), creating an abasic site. 2. APE1 incises the DNA backbone at the AP site, generating a strand break with 3′-hydroxyl and 5′-deoxyribosephosphate (dRP) flanking groups. Bifunctional glycosylases with AP lyase activity can also cleave the abasic site, generating a 3′-α,β-unsaturated aldehyde (or 3′-phosphate) and 5′-phosphate termini; blocking termini require additional processing (see text). 3. The excised nucleotide is replaced by DNA polymerase repair synthesis. A. Short-patch repair synthesis by POLβ involves the incorporation of a single nucleotide. B. In the long-patch pathway, a DNA polymerase (δ, ε or β) incorporates 2-12 nucleotides by strand displacement synthesis in conjunction with the sliding clamp PCNA, creating a flap intermediate that is removed by FEN1 (4). 5. The DNA nick is sealed by a ligase, namely DNA LIG3α (likely in complex with XRCC1) or LIG1. PARP1 preumably participates in the response when DNA damage or repair intermediates are not engaged by the classic BER machinery.
